VID22 (SGD:S000004365)
Organism: Saccharomyces cerevisiae S288C
Type: Gene Ontology causal activity model

Annotated activities:
- VID22 acts in protein catabolic process in the vacuole [PMID 11861771]
- VID22 has zinc ion binding [PMID 30358795]
Other statements:
- VID22 (located in nucleus) [PMID 24390141]
- VID22 (located in plasma membrane) [PMID 11861771]